XRCC3 (Homo sapiens): relations recorded in PhosphoSitePlus

XRCC3 has its phosphorylation controlled by ATR [PMID 17525332, 23438602].